MNXR204790: reaction in the MetaNetX namespace

Reaction: (4Z,7Z,10Z,13Z,16Z,19Z)-docosahexaenoyl-CoA (MNXM1104405) + FAD (MNXM1364149) = FADH2 (MNXM1105762) + 2,4,7,10,13,16,19-docosaheptenoylcoa (MNXM1560603) + 2 H(+) (MNXM1)
Mass and charge balanced.
Compounds:
- (4Z,7Z,10Z,13Z,16Z,19Z)-docosahexaenoyl-CoA (MNXM1104405; chebi:74298), C43H62N7O17P3S, charge -4, SMILES CC/C=C\C/C=C\C/C=C\C/C=C\C/C=C\C/C=C\CCC(=O)SCCNC(=O)CCNC(=O)[C@H](O)C(C)(C)COP(=O)([O-])OP(=O)([O-])OC[C@H]1O[C@@H](N2C=NC3=C2N=CN=C3N)[C@H](O)[C@@H]1OP(=O)([O-])[O-]
- FAD (MNXM1364149; chebi:57692), C27H33N9O15P2, charge 0, SMILES CC1=CC2=C(C=C1C)N(C[C@H](O)[C@H](O)[C@H](O)COP(=O)(O)OP(=O)(O)OC[C@H]1O[C@@H](N3C=NC4=C3N=CN=C4N)[C@H](O)[C@@H]1O)C1=NC(=O)NC(=O)C1=N2
- FADH2 (MNXM1105762; chebi:58307), C27H33N9O15P2, charge -2, SMILES CC1=CC2=C(C=C1C)N(C[C@H](O)[C@H](O)[C@H](O)COP(=O)([O-])OP(=O)([O-])OC[C@H]1O[C@@H](N3C=NC4=C3N=CN=C4N)[C@H](O)[C@@H]1O)C1=C(N2)C(=O)NC(=O)N1
- 2,4,7,10,13,16,19-docosaheptenoylcoa (MNXM1560603; vmhM:docohepcoa), C43H60N7O17P3S, charge -4, SMILES CC/C=C/C/C=C/C/C=C/C/C=C/C/C=C/C/C=C/C=C/C(=O)SCCN=C([O-])CCN=C([O-])[C@H](O)C(C)(C)COP(=O)(O)OP(=O)(O)OC[C@H]1O[C@@H](N2C=NC3=C(N)N=CN=C32)[C@H](O)[C@@H]1OP(=O)([O-])[O-]
- H(+) (MNXM1; mnx:PROTON), H, charge 1, SMILES [H+]

The same reaction in each source database:
- VMH FAOXC226C227m: Flavin adenine dinucleotide oxidized + cervonyl coenzyme A => Flavin adenine dinucleotide reduced + 2,4,7,10,13,16,19-docosaheptenoylcoa
